Reactions recorded in HMDB (Homo sapiens)

6-[3-(2H-1,3-benzodioxol-5-yl)oxiran-2-yl]-4-methoxy-5,6-dihydro-2H-pyran-2-one = 2-amino-4-[(2-{[2-(2H-1,3-benzodioxol-5-yl)-2-hydroxy-1-(4-methoxy-6-oxo-3,6-dihydro-2H-pyran-2-yl)ethyl]sulfanyl}-1-[(carboxymethyl)-C-hydroxycarbonimidoyl]ethyl)-C-hydroxycarbonimidoyl]butanoic acid
6-[3-(2H-1,3-benzodioxol-5-yl)oxiran-2-yl]-4-methoxyoxan-2-one = 2-amino-4-[(2-{[1-(2H-1,3-benzodioxol-5-yl)-2-hydroxy-2-(4-methoxy-6-oxooxan-2-yl)ethyl]sulfanyl}-1-[(carboxymethyl)-C-hydroxycarbonimidoyl]ethyl)-C-hydroxycarbonimidoyl]butanoic acid
6-[3-(2H-1,3-benzodioxol-5-yl)oxiran-2-yl]-4-methoxyoxan-2-one = 2-amino-4-[(2-{[2-(2H-1,3-benzodioxol-5-yl)-2-hydroxy-1-(4-methoxy-6-oxooxan-2-yl)ethyl]sulfanyl}-1-[(carboxymethyl)-C-hydroxycarbonimidoyl]ethyl)-C-hydroxycarbonimidoyl]butanoic acid
3-[2,4-dihydroxy-3-(3-methylbut-2-en-1-yl)phenyl]-6,7-dihydroxy-8-(3-methylbut-2-en-1-yl)-2H-chromen-2-one = 6-({3-[2,4-dihydroxy-3-(3-methylbut-2-en-1-yl)phenyl]-7-hydroxy-8-(3-methylbut-2-en-1-yl)-2-oxo-2H-chromen-6-yl}oxy)-3,4,5-trihydroxyoxane-2-carboxylic acid
3-[2,4-dihydroxy-3-(3-methylbut-2-en-1-yl)phenyl]-6,7-dihydroxy-8-(3-methylbut-2-en-1-yl)-2H-chromen-2-one = 6-({3-[2,4-dihydroxy-3-(3-methylbut-2-en-1-yl)phenyl]-6-hydroxy-8-(3-methylbut-2-en-1-yl)-2-oxo-2H-chromen-7-yl}oxy)-3,4,5-trihydroxyoxane-2-carboxylic acid
3-[2,4-dihydroxy-3-(3-methylbut-2-en-1-yl)phenyl]-6,7-dihydroxy-8-(3-methylbut-2-en-1-yl)-2H-chromen-2-one = 6-{6-[6,7-dihydroxy-8-(3-methylbut-2-en-1-yl)-2-oxo-2H-chromen-3-yl]-3-hydroxy-2-(3-methylbut-2-en-1-yl)phenoxy}-3,4,5-trihydroxyoxane-2-carboxylic acid
3-[2,4-dihydroxy-3-(3-methylbut-2-en-1-yl)phenyl]-6,7-dihydroxy-8-(3-methylbut-2-en-1-yl)-2H-chromen-2-one = 6-{4-[6,7-dihydroxy-8-(3-methylbut-2-en-1-yl)-2-oxo-2H-chromen-3-yl]-3-hydroxy-2-(3-methylbut-2-en-1-yl)phenoxy}-3,4,5-trihydroxyoxane-2-carboxylic acid
3-[2,4-dihydroxy-3-(3-methylbut-2-en-1-yl)phenyl]-7-hydroxy-8-(4-hydroxy-3-methylbut-2-en-1-yl)-2H-chromen-2-one = 6-({3-[2,4-dihydroxy-3-(3-methylbut-2-en-1-yl)phenyl]-8-(4-hydroxy-3-methylbut-2-en-1-yl)-2-oxo-2H-chromen-7-yl}oxy)-3,4,5-trihydroxyoxane-2-carboxylic acid
3-[2,4-dihydroxy-3-(3-methylbut-2-en-1-yl)phenyl]-7-hydroxy-8-(4-hydroxy-3-methylbut-2-en-1-yl)-2H-chromen-2-one = 3,4,5-trihydroxy-6-{3-hydroxy-6-[7-hydroxy-8-(4-hydroxy-3-methylbut-2-en-1-yl)-2-oxo-2H-chromen-3-yl]-2-(3-methylbut-2-en-1-yl)phenoxy}oxane-2-carboxylic acid
3-[2,4-dihydroxy-3-(3-methylbut-2-en-1-yl)phenyl]-7-hydroxy-8-(4-hydroxy-3-methylbut-2-en-1-yl)-2H-chromen-2-one = 3,4,5-trihydroxy-6-{3-hydroxy-4-[7-hydroxy-8-(4-hydroxy-3-methylbut-2-en-1-yl)-2-oxo-2H-chromen-3-yl]-2-(3-methylbut-2-en-1-yl)phenoxy}oxane-2-carboxylic acid
3-[2,4-dihydroxy-3-(3-methylbut-2-en-1-yl)phenyl]-7-hydroxy-8-(4-hydroxy-3-methylbut-2-en-1-yl)-2H-chromen-2-one = [(4-{3-[2,4-dihydroxy-3-(3-methylbut-2-en-1-yl)phenyl]-7-hydroxy-2-oxo-2H-chromen-8-yl}-2-methylbut-2-en-1-yl)oxy]sulfonic acid
3-[2,4-dihydroxy-3-(4-hydroxy-3-methylbut-2-en-1-yl)phenyl]-7-hydroxy-8-(3-methylbut-2-en-1-yl)-2H-chromen-2-one = 6-({3-[2,4-dihydroxy-3-(4-hydroxy-3-methylbut-2-en-1-yl)phenyl]-8-(3-methylbut-2-en-1-yl)-2-oxo-2H-chromen-7-yl}oxy)-3,4,5-trihydroxyoxane-2-carboxylic acid
3-[2,4-dihydroxy-3-(4-hydroxy-3-methylbut-2-en-1-yl)phenyl]-7-hydroxy-8-(3-methylbut-2-en-1-yl)-2H-chromen-2-one = 3,4,5-trihydroxy-6-[3-hydroxy-2-(4-hydroxy-3-methylbut-2-en-1-yl)-6-[7-hydroxy-8-(3-methylbut-2-en-1-yl)-2-oxo-2H-chromen-3-yl]phenoxy]oxane-2-carboxylic acid
3-[2,4-dihydroxy-3-(4-hydroxy-3-methylbut-2-en-1-yl)phenyl]-7-hydroxy-8-(3-methylbut-2-en-1-yl)-2H-chromen-2-one = 3,4,5-trihydroxy-6-[3-hydroxy-2-(4-hydroxy-3-methylbut-2-en-1-yl)-4-[7-hydroxy-8-(3-methylbut-2-en-1-yl)-2-oxo-2H-chromen-3-yl]phenoxy]oxane-2-carboxylic acid
3-[2,4-dihydroxy-3-(4-hydroxy-3-methylbut-2-en-1-yl)phenyl]-7-hydroxy-8-(3-methylbut-2-en-1-yl)-2H-chromen-2-one = [(4-{2,6-dihydroxy-3-[7-hydroxy-8-(3-methylbut-2-en-1-yl)-2-oxo-2H-chromen-3-yl]phenyl}-2-methylbut-2-en-1-yl)oxy]sulfonic acid
3-{2,4-dihydroxy-3-[(2E)-4-hydroxy-3-methylbut-2-en-1-yl]phenyl}-7-hydroxy-8-(3-methylbut-2-en-1-yl)-2H-chromen-2-one = 6-[(3-{2,4-dihydroxy-3-[(2E)-4-hydroxy-3-methylbut-2-en-1-yl]phenyl}-8-(3-methylbut-2-en-1-yl)-2-oxo-2H-chromen-7-yl)oxy]-3,4,5-trihydroxyoxane-2-carboxylic acid
3-{2,4-dihydroxy-3-[(2E)-4-hydroxy-3-methylbut-2-en-1-yl]phenyl}-7-hydroxy-8-(3-methylbut-2-en-1-yl)-2H-chromen-2-one = 3,4,5-trihydroxy-6-{3-hydroxy-2-[(2E)-4-hydroxy-3-methylbut-2-en-1-yl]-6-[7-hydroxy-8-(3-methylbut-2-en-1-yl)-2-oxo-2H-chromen-3-yl]phenoxy}oxane-2-carboxylic acid
3-{2,4-dihydroxy-3-[(2E)-4-hydroxy-3-methylbut-2-en-1-yl]phenyl}-7-hydroxy-8-(3-methylbut-2-en-1-yl)-2H-chromen-2-one = 3,4,5-trihydroxy-6-{3-hydroxy-2-[(2E)-4-hydroxy-3-methylbut-2-en-1-yl]-4-[7-hydroxy-8-(3-methylbut-2-en-1-yl)-2-oxo-2H-chromen-3-yl]phenoxy}oxane-2-carboxylic acid
3-{2,4-dihydroxy-3-[(2E)-4-hydroxy-3-methylbut-2-en-1-yl]phenyl}-7-hydroxy-8-(3-methylbut-2-en-1-yl)-2H-chromen-2-one = {[(2E)-4-{2,6-dihydroxy-3-[7-hydroxy-8-(3-methylbut-2-en-1-yl)-2-oxo-2H-chromen-3-yl]phenyl}-2-methylbut-2-en-1-yl]oxy}sulfonic acid
3-[2,4-dihydroxy-3-(3-methylbut-2-en-1-yl)phenyl]-8-[(3,3-dimethyloxiran-2-yl)methyl]-7-hydroxy-2H-chromen-2-one = 6-({3-[2,4-dihydroxy-3-(3-methylbut-2-en-1-yl)phenyl]-8-[(3,3-dimethyloxiran-2-yl)methyl]-2-oxo-2H-chromen-7-yl}oxy)-3,4,5-trihydroxyoxane-2-carboxylic acid
3-[2,4-dihydroxy-3-(3-methylbut-2-en-1-yl)phenyl]-8-[(3,3-dimethyloxiran-2-yl)methyl]-7-hydroxy-2H-chromen-2-one = 6-(6-{8-[(3,3-dimethyloxiran-2-yl)methyl]-7-hydroxy-2-oxo-2H-chromen-3-yl}-3-hydroxy-2-(3-methylbut-2-en-1-yl)phenoxy)-3,4,5-trihydroxyoxane-2-carboxylic acid
3-[2,4-dihydroxy-3-(3-methylbut-2-en-1-yl)phenyl]-8-[(3,3-dimethyloxiran-2-yl)methyl]-7-hydroxy-2H-chromen-2-one = 6-(4-{8-[(3,3-dimethyloxiran-2-yl)methyl]-7-hydroxy-2-oxo-2H-chromen-3-yl}-3-hydroxy-2-(3-methylbut-2-en-1-yl)phenoxy)-3,4,5-trihydroxyoxane-2-carboxylic acid
3-{3-[(3,3-dimethyloxiran-2-yl)methyl]-2,4-dihydroxyphenyl}-7-hydroxy-8-(3-methylbut-2-en-1-yl)-2H-chromen-2-one = 6-[(3-{3-[(3,3-dimethyloxiran-2-yl)methyl]-2,4-dihydroxyphenyl}-8-(3-methylbut-2-en-1-yl)-2-oxo-2H-chromen-7-yl)oxy]-3,4,5-trihydroxyoxane-2-carboxylic acid
3-{3-[(3,3-dimethyloxiran-2-yl)methyl]-2,4-dihydroxyphenyl}-7-hydroxy-8-(3-methylbut-2-en-1-yl)-2H-chromen-2-one = 6-{2-[(3,3-dimethyloxiran-2-yl)methyl]-3-hydroxy-6-[7-hydroxy-8-(3-methylbut-2-en-1-yl)-2-oxo-2H-chromen-3-yl]phenoxy}-3,4,5-trihydroxyoxane-2-carboxylic acid
3-{3-[(3,3-dimethyloxiran-2-yl)methyl]-2,4-dihydroxyphenyl}-7-hydroxy-8-(3-methylbut-2-en-1-yl)-2H-chromen-2-one = 6-{2-[(3,3-dimethyloxiran-2-yl)methyl]-3-hydroxy-4-[7-hydroxy-8-(3-methylbut-2-en-1-yl)-2-oxo-2H-chromen-3-yl]phenoxy}-3,4,5-trihydroxyoxane-2-carboxylic acid
7-hydroxy-8-(3-methylbut-2-en-1-yl)-3-[2,4,5-trihydroxy-3-(3-methylbut-2-en-1-yl)phenyl]-2H-chromen-2-one = 6-{2,4-dihydroxy-5-[7-hydroxy-8-(3-methylbut-2-en-1-yl)-2-oxo-2H-chromen-3-yl]-3-(3-methylbut-2-en-1-yl)phenoxy}-3,4,5-trihydroxyoxane-2-carboxylic acid
7-hydroxy-8-(3-methylbut-2-en-1-yl)-3-[2,4,5-trihydroxy-3-(3-methylbut-2-en-1-yl)phenyl]-2H-chromen-2-one = 3,4,5-trihydroxy-6-{[8-(3-methylbut-2-en-1-yl)-2-oxo-3-[2,4,5-trihydroxy-3-(3-methylbut-2-en-1-yl)phenyl]-2H-chromen-7-yl]oxy}oxane-2-carboxylic acid
7-hydroxy-8-(3-methylbut-2-en-1-yl)-3-[2,4,5-trihydroxy-3-(3-methylbut-2-en-1-yl)phenyl]-2H-chromen-2-one = 6-{3,4-dihydroxy-6-[7-hydroxy-8-(3-methylbut-2-en-1-yl)-2-oxo-2H-chromen-3-yl]-2-(3-methylbut-2-en-1-yl)phenoxy}-3,4,5-trihydroxyoxane-2-carboxylic acid
7-hydroxy-8-(3-methylbut-2-en-1-yl)-3-[2,4,5-trihydroxy-3-(3-methylbut-2-en-1-yl)phenyl]-2H-chromen-2-one = 6-{3,6-dihydroxy-4-[7-hydroxy-8-(3-methylbut-2-en-1-yl)-2-oxo-2H-chromen-3-yl]-2-(3-methylbut-2-en-1-yl)phenoxy}-3,4,5-trihydroxyoxane-2-carboxylic acid
2-(4,5-dihydroxy-2-{[6-hydroxy-7-(3-methylbut-2-en-1-yl)-3-oxo-2,3-dihydro-1-benzofuran-2-yl]methyl}phenyl)-6-hydroxy-2-[4-hydroxy-3-(3-methylbut-2-en-1-yl)benzoyl]-5-(3-methylbut-2-en-1-yl)-2,3-dihydro-1-benzofuran-3-one = {4-[2-(4,5-dihydroxy-2-{[6-hydroxy-7-(3-methylbut-2-en-1-yl)-3-oxo-2,3-dihydro-1-benzofuran-2-yl]methyl}phenyl)-6-hydroxy-5-(3-methylbut-2-en-1-yl)-3-oxo-2,3-dihydro-1-benzofuran-2-carbonyl]-2-(3-methylbut-2-en-1-yl)phenyl}oxidanesulfonic acid
2-(4,5-dihydroxy-2-{[6-hydroxy-7-(3-methylbut-2-en-1-yl)-3-oxo-2,3-dihydro-1-benzofuran-2-yl]methyl}phenyl)-6-hydroxy-2-[4-hydroxy-3-(3-methylbut-2-en-1-yl)benzoyl]-5-(3-methylbut-2-en-1-yl)-2,3-dihydro-1-benzofuran-3-one = 6-hydroxy-2-(4-hydroxy-2-{[6-hydroxy-7-(3-methylbut-2-en-1-yl)-3-oxo-2,3-dihydro-1-benzofuran-2-yl]methyl}-5-methoxyphenyl)-2-[4-hydroxy-3-(3-methylbut-2-en-1-yl)benzoyl]-5-(3-methylbut-2-en-1-yl)-2,3-dihydro-1-benzofuran-3-one
2-(4,5-dihydroxy-2-{[6-hydroxy-7-(3-methylbut-2-en-1-yl)-3-oxo-2,3-dihydro-1-benzofuran-2-ylidene]methyl}phenyl)-6-hydroxy-5-(3-methylbut-2-en-1-yl)-2,3-dihydro-1-benzofuran-3-one = 6-{[2-(4,5-dihydroxy-2-{[6-hydroxy-7-(3-methylbut-2-en-1-yl)-3-oxo-2,3-dihydro-1-benzofuran-2-ylidene]methyl}phenyl)-5-(3-methylbut-2-en-1-yl)-3-oxo-2,3-dihydro-1-benzofuran-6-yl]oxy}-3,4,5-trihydroxyoxane-2-carboxylic acid
2-(4,5-dihydroxy-2-{[6-hydroxy-7-(3-methylbut-2-en-1-yl)-3-oxo-2,3-dihydro-1-benzofuran-2-ylidene]methyl}phenyl)-6-hydroxy-5-(3-methylbut-2-en-1-yl)-2,3-dihydro-1-benzofuran-3-one = 3,4,5-trihydroxy-6-{2-hydroxy-5-[6-hydroxy-5-(3-methylbut-2-en-1-yl)-3-oxo-2,3-dihydro-1-benzofuran-2-yl]-4-{[6-hydroxy-7-(3-methylbut-2-en-1-yl)-3-oxo-2,3-dihydro-1-benzofuran-2-ylidene]methyl}phenoxy}oxane-2-carboxylic acid
2-(4,5-dihydroxy-2-{[6-hydroxy-7-(3-methylbut-2-en-1-yl)-3-oxo-2,3-dihydro-1-benzofuran-2-ylidene]methyl}phenyl)-6-hydroxy-5-(3-methylbut-2-en-1-yl)-2,3-dihydro-1-benzofuran-3-one = 3,4,5-trihydroxy-6-{2-hydroxy-4-[6-hydroxy-5-(3-methylbut-2-en-1-yl)-3-oxo-2,3-dihydro-1-benzofuran-2-yl]-5-{[6-hydroxy-7-(3-methylbut-2-en-1-yl)-3-oxo-2,3-dihydro-1-benzofuran-2-ylidene]methyl}phenoxy}oxane-2-carboxylic acid
2-(4,5-dihydroxy-2-{[6-hydroxy-7-(3-methylbut-2-en-1-yl)-3-oxo-2,3-dihydro-1-benzofuran-2-ylidene]methyl}phenyl)-6-hydroxy-5-(3-methylbut-2-en-1-yl)-2,3-dihydro-1-benzofuran-3-one = 6-{[2-({4,5-dihydroxy-2-[6-hydroxy-5-(3-methylbut-2-en-1-yl)-3-oxo-2,3-dihydro-1-benzofuran-2-yl]phenyl}methylidene)-7-(3-methylbut-2-en-1-yl)-3-oxo-2,3-dihydro-1-benzofuran-6-yl]oxy}-3,4,5-trihydroxyoxane-2-carboxylic acid
2-(4,5-dihydroxy-2-{[6-hydroxy-7-(3-methylbut-2-en-1-yl)-3-oxo-2,3-dihydro-1-benzofuran-2-ylidene]methyl}phenyl)-6-hydroxy-5-(3-methylbut-2-en-1-yl)-2,3-dihydro-1-benzofuran-3-one = 6-hydroxy-2-(4-hydroxy-2-{[6-hydroxy-7-(3-methylbut-2-en-1-yl)-3-oxo-2,3-dihydro-1-benzofuran-2-ylidene]methyl}-5-methoxyphenyl)-5-(3-methylbut-2-en-1-yl)-2,3-dihydro-1-benzofuran-3-one
2-(4,5-dihydroxy-2-{[6-hydroxy-7-(3-methylbut-2-en-1-yl)-3-oxo-2,3-dihydro-1-benzofuran-2-yl]methyl}phenyl)-6-hydroxy-5-(3-methylbut-2-en-1-yl)-2,3-dihydro-1-benzofuran-3-one = 6-{[2-(4,5-dihydroxy-2-{[6-hydroxy-7-(3-methylbut-2-en-1-yl)-3-oxo-2,3-dihydro-1-benzofuran-2-yl]methyl}phenyl)-5-(3-methylbut-2-en-1-yl)-3-oxo-2,3-dihydro-1-benzofuran-6-yl]oxy}-3,4,5-trihydroxyoxane-2-carboxylic acid
2-(4,5-dihydroxy-2-{[6-hydroxy-7-(3-methylbut-2-en-1-yl)-3-oxo-2,3-dihydro-1-benzofuran-2-yl]methyl}phenyl)-6-hydroxy-5-(3-methylbut-2-en-1-yl)-2,3-dihydro-1-benzofuran-3-one = 3,4,5-trihydroxy-6-{2-hydroxy-5-[6-hydroxy-5-(3-methylbut-2-en-1-yl)-3-oxo-2,3-dihydro-1-benzofuran-2-yl]-4-{[6-hydroxy-7-(3-methylbut-2-en-1-yl)-3-oxo-2,3-dihydro-1-benzofuran-2-yl]methyl}phenoxy}oxane-2-carboxylic acid
2-(4,5-dihydroxy-2-{[6-hydroxy-7-(3-methylbut-2-en-1-yl)-3-oxo-2,3-dihydro-1-benzofuran-2-yl]methyl}phenyl)-6-hydroxy-5-(3-methylbut-2-en-1-yl)-2,3-dihydro-1-benzofuran-3-one = 3,4,5-trihydroxy-6-{2-hydroxy-4-[6-hydroxy-5-(3-methylbut-2-en-1-yl)-3-oxo-2,3-dihydro-1-benzofuran-2-yl]-5-{[6-hydroxy-7-(3-methylbut-2-en-1-yl)-3-oxo-2,3-dihydro-1-benzofuran-2-yl]methyl}phenoxy}oxane-2-carboxylic acid
2-(4,5-dihydroxy-2-{[6-hydroxy-7-(3-methylbut-2-en-1-yl)-3-oxo-2,3-dihydro-1-benzofuran-2-yl]methyl}phenyl)-6-hydroxy-5-(3-methylbut-2-en-1-yl)-2,3-dihydro-1-benzofuran-3-one = 6-{[2-({4,5-dihydroxy-2-[6-hydroxy-5-(3-methylbut-2-en-1-yl)-3-oxo-2,3-dihydro-1-benzofuran-2-yl]phenyl}methyl)-7-(3-methylbut-2-en-1-yl)-3-oxo-2,3-dihydro-1-benzofuran-6-yl]oxy}-3,4,5-trihydroxyoxane-2-carboxylic acid
2-(4,5-dihydroxy-2-{[6-hydroxy-7-(3-methylbut-2-en-1-yl)-3-oxo-2,3-dihydro-1-benzofuran-2-yl]methyl}phenyl)-6-hydroxy-5-(3-methylbut-2-en-1-yl)-2,3-dihydro-1-benzofuran-3-one = 6-hydroxy-2-(4-hydroxy-2-{[6-hydroxy-7-(3-methylbut-2-en-1-yl)-3-oxo-2,3-dihydro-1-benzofuran-2-yl]methyl}-5-methoxyphenyl)-5-(3-methylbut-2-en-1-yl)-2,3-dihydro-1-benzofuran-3-one
Putranjivain A = 3',4',10,11,12,15,16,17,25,31,32,35,36,41-tetradecahydroxy-3,6,21,24,27,34,37,40-octaoxaspiro[decacyclo[27.13.2.0¹,³⁸.0⁴,²³.0⁵,²⁶.0⁸,¹³.0¹⁴,¹⁹.0³³,⁴⁴.0³⁵,⁴¹.0³⁶,⁴³]tetratetracontane-39,2'-oxolane]-8,10,12,14,16,18,29,31,33(44)-nonaene-2,7,20,28-tetrone
2,3',4',7,8,11,12,27-octahydroxy-20-(hydroxymethyl)-15,23-dioxo-3,6,9,16,19,22-hexaoxaspiro[heptacyclo[12.10.1.1⁷,²⁴.1¹⁷,²¹.0²,⁸.0⁴,²⁴.0¹⁰,²⁵]heptacosane-5,2'-oxolane]-10(25),11,13-trien-18-yl 3,4,5-trihydroxybenzoate = (2,6-dihydroxy-4-{[2,3',4',7,8,11,12,27-octahydroxy-20-(hydroxymethyl)-15,23-dioxo-3,6,9,16,19,22-hexaoxaspiro[heptacyclo[12.10.1.1⁷,²⁴.1¹⁷,²¹.0²,⁸.0⁴,²⁴.0¹⁰,²⁵]heptacosane-5,2'-oxolane]-10(25),11,13-trien-18-yloxy]carbonyl}phenyl)oxidanesulfonic acid
2,3',4',7,8,11,12,27-octahydroxy-20-(hydroxymethyl)-15,23-dioxo-3,6,9,16,19,22-hexaoxaspiro[heptacyclo[12.10.1.1⁷,²⁴.1¹⁷,²¹.0²,⁸.0⁴,²⁴.0¹⁰,²⁵]heptacosane-5,2'-oxolane]-10(25),11,13-trien-18-yl 3,4,5-trihydroxybenzoate = [2,4',7,8,11,12,27-heptahydroxy-20-(hydroxymethyl)-15,23-dioxo-18-(3,4,5-trihydroxybenzoyloxy)-3,6,9,16,19,22-hexaoxaspiro[heptacyclo[12.10.1.1⁷,²⁴.1¹⁷,²¹.0²,⁸.0⁴,²⁴.0¹⁰,²⁵]heptacosane-5,2'-oxolane]-10(25),11,13-trien-3'-yl]oxidanesulfonic acid
2,3',4',7,8,11,12,27-octahydroxy-20-(hydroxymethyl)-15,23-dioxo-3,6,9,16,19,22-hexaoxaspiro[heptacyclo[12.10.1.1⁷,²⁴.1¹⁷,²¹.0²,⁸.0⁴,²⁴.0¹⁰,²⁵]heptacosane-5,2'-oxolane]-10(25),11,13-trien-18-yl 3,4,5-trihydroxybenzoate = [2,3',4',7,8,11,12-heptahydroxy-20-(hydroxymethyl)-15,23-dioxo-18-(3,4,5-trihydroxybenzoyloxy)-3,6,9,16,19,22-hexaoxaspiro[heptacyclo[12.10.1.1⁷,²⁴.1¹⁷,²¹.0²,⁸.0⁴,²⁴.0¹⁰,²⁵]heptacosane-5,2'-oxolane]-10(25),11,13-trien-27-yl]oxidanesulfonic acid
2,3',4',7,8,11,12,27-octahydroxy-20-(hydroxymethyl)-15,23-dioxo-3,6,9,16,19,22-hexaoxaspiro[heptacyclo[12.10.1.1⁷,²⁴.1¹⁷,²¹.0²,⁸.0⁴,²⁴.0¹⁰,²⁵]heptacosane-5,2'-oxolane]-10(25),11,13-trien-18-yl 3,4,5-trihydroxybenzoate = [2,3',7,8,11,12,27-heptahydroxy-20-(hydroxymethyl)-15,23-dioxo-18-(3,4,5-trihydroxybenzoyloxy)-3,6,9,16,19,22-hexaoxaspiro[heptacyclo[12.10.1.1⁷,²⁴.1¹⁷,²¹.0²,⁸.0⁴,²⁴.0¹⁰,²⁵]heptacosane-5,2'-oxolane]-10(25),11,13-trien-4'-yl]oxidanesulfonic acid
2,3',4',7,8,11,12,18,27-nonahydroxy-20-(hydroxymethyl)-3,6,9,16,19,22-hexaoxaspiro[heptacyclo[12.10.1.1⁷,²⁴.1¹⁷,²¹.0²,⁸.0⁴,²⁴.0¹⁰,²⁵]heptacosane-5,2'-oxolane]-10(25),11,13-triene-15,23-dione = 3,4,5-trihydroxy-6-[2,3',4',7,8,11,18,27-octahydroxy-20-(hydroxymethyl)-3,6,9,16,19,22-hexaoxaspiro[heptacyclo[12.10.1.1⁷,²⁴.1¹⁷,²¹.0²,⁸.0⁴,²⁴.0¹⁰,²⁵]heptacosane-5,2'-oxolane]-10(25),11,13-triene-15,23-dioneoxy]oxane-2-carboxylic acid
2,3',4',7,8,11,12,18,27-nonahydroxy-20-(hydroxymethyl)-3,6,9,16,19,22-hexaoxaspiro[heptacyclo[12.10.1.1⁷,²⁴.1¹⁷,²¹.0²,⁸.0⁴,²⁴.0¹⁰,²⁵]heptacosane-5,2'-oxolane]-10(25),11,13-triene-15,23-dione = 3,4,5-trihydroxy-6-[2,3',4',7,8,12,18,27-octahydroxy-20-(hydroxymethyl)-3,6,9,16,19,22-hexaoxaspiro[heptacyclo[12.10.1.1⁷,²⁴.1¹⁷,²¹.0²,⁸.0⁴,²⁴.0¹⁰,²⁵]heptacosane-5,2'-oxolane]-10(25),11,13-triene-15,23-dioneoxy]oxane-2-carboxylic acid
2,3',4',7,8,11,12,18,27-nonahydroxy-20-(hydroxymethyl)-3,6,9,16,19,22-hexaoxaspiro[heptacyclo[12.10.1.1⁷,²⁴.1¹⁷,²¹.0²,⁸.0⁴,²⁴.0¹⁰,²⁵]heptacosane-5,2'-oxolane]-10(25),11,13-triene-15,23-dione = [2,4',7,8,11,12,18,27-octahydroxy-20-(hydroxymethyl)-15,23-dioxo-3,6,9,16,19,22-hexaoxaspiro[heptacyclo[12.10.1.1⁷,²⁴.1¹⁷,²¹.0²,⁸.0⁴,²⁴.0¹⁰,²⁵]heptacosane-5,2'-oxolane]-10(25),11,13-trien-3'-yl]oxidanesulfonic acid
2,3',4',7,8,11,12,18,27-nonahydroxy-20-(hydroxymethyl)-3,6,9,16,19,22-hexaoxaspiro[heptacyclo[12.10.1.1⁷,²⁴.1¹⁷,²¹.0²,⁸.0⁴,²⁴.0¹⁰,²⁵]heptacosane-5,2'-oxolane]-10(25),11,13-triene-15,23-dione = [2,3',4',7,8,11,12,18-octahydroxy-20-(hydroxymethyl)-15,23-dioxo-3,6,9,16,19,22-hexaoxaspiro[heptacyclo[12.10.1.1⁷,²⁴.1¹⁷,²¹.0²,⁸.0⁴,²⁴.0¹⁰,²⁵]heptacosane-5,2'-oxolane]-10(25),11,13-trien-27-yl]oxidanesulfonic acid
2,3',4',7,8,11,12,18,27-nonahydroxy-20-(hydroxymethyl)-3,6,9,16,19,22-hexaoxaspiro[heptacyclo[12.10.1.1⁷,²⁴.1¹⁷,²¹.0²,⁸.0⁴,²⁴.0¹⁰,²⁵]heptacosane-5,2'-oxolane]-10(25),11,13-triene-15,23-dione = [2,3',7,8,11,12,18,27-octahydroxy-20-(hydroxymethyl)-15,23-dioxo-3,6,9,16,19,22-hexaoxaspiro[heptacyclo[12.10.1.1⁷,²⁴.1¹⁷,²¹.0²,⁸.0⁴,²⁴.0¹⁰,²⁵]heptacosane-5,2'-oxolane]-10(25),11,13-trien-4'-yl]oxidanesulfonic acid
4,5-dihydroxy-6-{[5-hydroxy-2-(4-hydroxyphenyl)-4-oxo-3,4-dihydro-2H-1-benzopyran-7-yl]oxy}-2-(hydroxymethyl)oxan-3-yl 3,4,5-trihydroxybenzoate = 5-hydroxy-2-(4-hydroxyphenyl)-7-{[3,4,5-trihydroxy-6-(hydroxymethyl)oxan-2-yl]oxy}-3,4-dihydro-2H-1-benzopyran-4-one
Prunin 4'',6''-di-O-gallate = 6-[4-(7-{[3,4-dihydroxy-5-(3,4,5-trihydroxybenzoyloxy)-6-[(3,4,5-trihydroxybenzoyloxy)methyl]oxan-2-yl]oxy}-5-hydroxy-4-oxo-3,4-dihydro-2H-1-benzopyran-2-yl)phenoxy]-3,4,5-trihydroxyoxane-2-carboxylic acid
Prunin 4'',6''-di-O-gallate = 6-[(7-{[3,4-dihydroxy-5-(3,4,5-trihydroxybenzoyloxy)-6-[(3,4,5-trihydroxybenzoyloxy)methyl]oxan-2-yl]oxy}-2-(4-hydroxyphenyl)-4-oxo-3,4-dihydro-2H-1-benzopyran-5-yl)oxy]-3,4,5-trihydroxyoxane-2-carboxylic acid
Prunin 4'',6''-di-O-gallate = 6-(5-{[(4,5-dihydroxy-6-{[5-hydroxy-2-(4-hydroxyphenyl)-4-oxo-3,4-dihydro-2H-1-benzopyran-7-yl]oxy}-3-(3,4,5-trihydroxybenzoyloxy)oxan-2-yl)methoxy]carbonyl}-2,3-dihydroxyphenoxy)-3,4,5-trihydroxyoxane-2-carboxylic acid
Prunin 4'',6''-di-O-gallate = 6-(4-{[(4,5-dihydroxy-6-{[5-hydroxy-2-(4-hydroxyphenyl)-4-oxo-3,4-dihydro-2H-1-benzopyran-7-yl]oxy}-3-(3,4,5-trihydroxybenzoyloxy)oxan-2-yl)methoxy]carbonyl}-2,6-dihydroxyphenoxy)-3,4,5-trihydroxyoxane-2-carboxylic acid
Prunin 4'',6''-di-O-gallate = 6-(5-{[(4,5-dihydroxy-6-{[5-hydroxy-2-(4-hydroxyphenyl)-4-oxo-3,4-dihydro-2H-1-benzopyran-7-yl]oxy}-2-[(3,4,5-trihydroxybenzoyloxy)methyl]oxan-3-yl)oxy]carbonyl}-2,3-dihydroxyphenoxy)-3,4,5-trihydroxyoxane-2-carboxylic acid
Prunin 4'',6''-di-O-gallate = 6-(4-{[(4,5-dihydroxy-6-{[5-hydroxy-2-(4-hydroxyphenyl)-4-oxo-3,4-dihydro-2H-1-benzopyran-7-yl]oxy}-2-[(3,4,5-trihydroxybenzoyloxy)methyl]oxan-3-yl)oxy]carbonyl}-2,6-dihydroxyphenoxy)-3,4,5-trihydroxyoxane-2-carboxylic acid
Prunin 4'',6''-di-O-gallate = (4-{[(4,5-dihydroxy-6-{[5-hydroxy-2-(4-hydroxyphenyl)-4-oxo-3,4-dihydro-2H-1-benzopyran-7-yl]oxy}-2-[(3,4,5-trihydroxybenzoyloxy)methyl]oxan-3-yl)oxy]carbonyl}-2,6-dihydroxyphenyl)oxidanesulfonic acid
4,5-dihydroxy-6-{[5-hydroxy-2-(4-hydroxyphenyl)-4-oxo-3,4-dihydro-2H-1-benzopyran-7-yl]oxy}-2-(hydroxymethyl)oxan-3-yl 3,4,5-trihydroxybenzoate = 6-[4-(7-{[3,4-dihydroxy-6-(hydroxymethyl)-5-(3,4,5-trihydroxybenzoyloxy)oxan-2-yl]oxy}-5-hydroxy-4-oxo-3,4-dihydro-2H-1-benzopyran-2-yl)phenoxy]-3,4,5-trihydroxyoxane-2-carboxylic acid